# sigW regulon

Organism: Bacillus subtilis subsp. subtilis str. 168
Source: Abasy Atlas

Activated targets (79):
- bcrC (BSU36530), undecaprenyl-diphosphatase BcrC: weak evidence
- rsiW (BSU01740), anti-sigma-W factor RsiW: weak evidence
- ysdB (BSU28830), sigma-W pathway protein YsdB: weak evidence
- yoaG (BSU18590), hypothetical protein: weak evidence
- yoaF (BSU18580), hypothetical protein: weak evidence
- cypE (BSU27160), cytochrome P450 CYP102A3: weak evidence
- ythQ (BSU30000), transporter: weak evidence
- ythP (BSU30010), ABC transporter ATP-binding protein: weak evidence
- spxA (BSU11500), regulatory protein spx: weak evidence
- yjoB (BSU12420), ATPase YjoB: weak evidence
- ywaC (BSU38480), GTP pyrophosphokinase YwaC: weak evidence
- fabF (BSU11340), 3-oxoacyl-[acyl-carrier-protein] synthase 2: weak evidence
- yknW (BSU14340), hypothetical protein: weak evidence
- divIC (BSU00620), cell division protein DivIC: weak evidence
- xpaC (BSU00250), 5-bromo 4-chloroindolyl phosphate hydrolysis protein XpaC: weak evidence
- sigW (BSU01730), RNA polymerase sigma factor SigW: weak evidence
- ywnJ (BSU36540), membrane protein: weak evidence
- yaaN (BSU00260), hypothetical protein: weak evidence
- yabM (BSU00570), membrane protein: weak evidence
- yjbC (BSU11490), acetyltransferase YjbC: weak evidence
- ywbO (BSU38250), hypothetical protein: weak evidence
- fosB (BSU17840), magnesium-dependent bacillithiol-transferase: weak evidence
- yuaF (BSU31020), membrane protein: weak evidence
- yceC (BSU02890), stress response protein SCP2: weak evidence
- yvlD (BSU35100), membrane protein: weak evidence
- efeM (BSU38270), iron uptake system component EfeM: weak evidence
- yvlA (BSU35130), hypothetical protein: weak evidence
- yceF (BSU02920), membrane protein: weak evidence
- yaaO (BSU00270), hypothetical protein: weak evidence
- yceD (BSU02900), general stress protein 16U: weak evidence
- yceG (BSU02930), hypothetical protein: weak evidence
- yceH (BSU02940), hypothetical protein: weak evidence
- ydjP (BSU06280), AB hydrolase superfamily protein YdjP: weak evidence
- bscR (BSU27170), TetR family transcriptional regulator: weak evidence
- yobJ (BSU18980), hypothetical protein: weak evidence
- yvlC (BSU35110), membrane protein: weak evidence
- ywrE (BSU36090), hypothetical protein: weak evidence
- yxzE (BSU38790), hypothetical protein: weak evidence
- yqfB (BSU25370), hypothetical protein: weak evidence
- yvlB (BSU35120), hypothetical protein: weak evidence
- yabR (BSU00630), hypothetical protein: weak evidence
- racX (BSU34430), amino acid racemase: weak evidence
- fabHA (BSU11330), 3-oxoacyl-[acyl-carrier-protein] synthase 3 protein 1: weak evidence
- yfhL (BSU08580), hypothetical protein: weak evidence
- yknZ (BSU14370), ABC transporter permease: weak evidence
- ydjG (BSU06190), hypothetical protein: weak evidence
- yknY (BSU14360), ABC transporter ATP-binding protein: weak evidence
- ydjI (BSU06210), hypothetical protein: weak evidence
- ydjH (BSU06200), hypothetical protein: weak evidence
- ydjO (BSU06270), hypothetical protein: weak evidence
- yqeZ (BSU25390), hypothetical protein: weak evidence
- yabP (BSU00600), spore protein YabP: weak evidence
- yabQ (BSU00610), spore protein YabQ: weak evidence
- yfhK (BSU08570), hypothetical protein: weak evidence
- ybfP (BSU02320), AraC family transcriptional regulator: weak evidence
- yfhM (BSU08590), AB hydrolase superfamily protein YfhM: weak evidence
- yrhH (BSU27180), methyltransferase: weak evidence
- yteJ (BSU29520), membrane protein: weak evidence
- sppA (BSU29530), signal peptide peptidase SppA: weak evidence
- ybfQ (BSU02330), hypothetical protein: weak evidence
- yozO (BSU19290), hypothetical protein: weak evidence
- yeaA (BSU06290), hypothetical protein: weak evidence
- efeU (BSU38280), ferrous iron permease EfeU: weak evidence
- spo0M (BSU08760), sporulation-control protein spo0M: weak evidence
- ybfO (BSU02310), hydrolase YbfO: weak evidence
- yqfA (BSU25380), hypothetical protein: weak evidence
- efeN (BSU38260), deferrochelatase/peroxidase EfeN: weak evidence
- yceE (BSU02910), hypothetical protein: weak evidence
- yuaG (BSU31010), hypothetical protein: weak evidence
- pbpE (BSU34440), penicillin-binding protein 4*: weak evidence
- yxjI (BSU38940), hypothetical protein: weak evidence
- yqjL (BSU23830), hypothetical protein: weak evidence
- yknX (BSU14350), efflux system component YknX: weak evidence
- ydjF (BSU06180), phage shock protein A homolog regulator; prophage region 3: weak evidence
- ydbS (BSU04590), hypothetical protein: weak evidence
- yuaI (BSU31000), N-acetyltransferase YuaI: weak evidence
- ydbT (BSU04600), hypothetical protein: weak evidence
- yabN (BSU00580), hypothetical protein: weak evidence
- yabO (BSU00590), hypothetical protein: weak evidence

Regulator gene: BSU01730, RNA polymerase ECF(extracytoplasmic function)-type sigma factor W
